Compound: tritrans,heptacis-Undecaprenyl phosphate
KEGG compound C20420

## Properties
* Formula: C55H91O4P
* Exact mass: 846.6655
* Mol weight: 847.2824

## Reactions
* UDP-N,N'-diacetylbacillosamine + tritrans,heptacis-Undecaprenyl phosphate <=> UMP + N,N'-Diacetyl-alpha-D-bacillosaminyldiphospho-tritrans,heptacis-undecaprenol (R10184, EC 2.7.8.36)

## Cross-references
* PubChem: 163312157
